Pathway: IMP biosynthesis via de novo pathway
Organism: Granulibacter bethesdensis (strain ATCC BAA-1260 / CGDNIH1)

Class: Purine metabolism

Sub-pathway: 5-amino-1-(5-phospho-D-ribosyl)imidazole from N(2)-formyl-N(1)-(5-phospho-D-ribosyl)glycinamide
Step 1 of 2: Phosphoribosylformylglycinamidine synthase subunit PurL, gene purL (GbCGDNIH1_1670), UniProt Q0BRI4, EC 6.3.5.3
  N(2)-formyl-N(1)-(5-phospho-beta-D-ribosyl)glycinamide + L-glutamine + ATP + H2O = 2-formamido-N(1)-(5-O-phospho-beta-D-ribosyl)acetamidine + L-glutamate + ADP + phosphate + H(+) [RHEA:17129]
  Location: Cytoplasm
  Evidence for the pathway: by sequence model
